Organism: Vibrio cholerae serotype O1 (strain M66-2)

Sub-pathway: (R)-pantoate from 3-methyl-2-oxobutanoate
Step 1 of 2: 3-methyl-2-oxobutanoate hydroxymethyltransferase, gene panB (VCM66_0550), UniProt C3LS82, EC 2.1.2.11
  (6R)-5,10-methylene-5,6,7,8-tetrahydrofolate + 3-methyl-2-oxobutanoate + H2O = 2-dehydropantoate + (6S)-5,6,7,8-tetrahydrofolate [RHEA:11824]
  Cofactors: Mg(2+)
  Location: Cytoplasm
  Evidence for the pathway: by sequence model

Sub-pathway: (R)-pantothenate from (R)-pantoate and beta-alanine
Step 1 of 1: Pantothenate synthetase, gene panC (VCM66_0549), UniProt C3LS81, EC 6.3.2.1
  (R)-pantoate + beta-alanine + ATP = (R)-pantothenate + AMP + diphosphate + H(+) [RHEA:10912]
  Location: Cytoplasm
  Function: Catalyzes the condensation of pantoate with beta-alanine in an ATP-dependent reaction via a pantoyl-adenylate intermediate.
  Evidence for the pathway: by sequence model

Pathway: (R)-pantothenate biosynthesis (cofactor biosynthesis) in Vibrio cholerae serotype O1 (strain M66-2).
